iEcDH1_1363: Alternate Carbon source
Organism: Escherichia coli DH1
2 reactions and 1 gene.
The model file names no subsystems; reactions are grouped by the subsystem or pathway that their identifiers have in BiGG, VMH, KEGG or MetaCyc, so a group may be only a fragment of its pathway.

1. D Galactosamine 6 phosphate isomerase (ACGAL6PISO)
   N Acetyl D galactosamine 6 phosphate + H2O -> D Galactosamine 6 phosphate + Ammonium  (cytosol)
   Genes: EcDH1_0564

2. N Acetyl D Galactosamine 6 phosphate isomerase (GALAM6PISO), EC 5.3.1.-
   D Galactosamine 6 phosphate + H2O -> Ammonium + D-Tagatose 6-phosphate  (cytosol)
   Genes: EcDH1_0564